BioModels MODEL2103120001: Genome scale metabolic Model of Staphylococcus epidermidis (part 3 of 4)

Fully curated, genome-scale metabolic model for S. epidermidis RP62A

220. DIAMINOPIMDECARB-RXN: MESO-DIAMINOPIMELATE + PROTON => CARBON-DIOXIDE + LYS
221. DIAMINOPIMEPIM-RXN: LL-DIAMINOPIMELATE <=> MESO-DIAMINOPIMELATE
222. DIHYDLIPACETRANS-RXN: ACETYL-COA + DIHYDROLIPOAMIDE => CO-A + S-ACETYLDIHYDROLIPOAMIDE
223. DIHYDRODIPICSYN-RXN: PYRUVATE + L-ASPARTATE-SEMIALDEHYDE <=> WATER + CPD-14443 + PROTON
224. DIHYDROFOLATEREDUCT-RXN: NADPH + DIHYDROFOLATE + PROTON => NADP + THF
225. DIHYDROFOLATESYNTH-RXN: 7-8-DIHYDROPTEROATE + ATP + GLT => DIHYDROFOLATE + ADP + PROTON + Pi
226. DIHYDRONEOPTERIN-MONO-P-DEPHOS-RXN: DIHYDRONEOPTERIN-P + WATER <=> Pi + DIHYDRO-NEO-PTERIN
227. DIHYDROOROT-RXN: CARBAMYUL-L-ASPARTATE + PROTON => WATER + DI-H-OROTATE
228. DIHYDROXYISOVALDEHYDRAT-RXN: CPD-13357 <=> WATER + 2-KETO-ISOVALERATE
229. DIHYDROXYMETVALDEHYDRAT-RXN: 1-KETO-2-METHYLVALERATE <=> WATER + 2-KETO-3-METHYL-VALERATE
230. DIMETHUROPORDEHYDROG-RXN: DIHYDROSIROHYDROCHLORIN + NAD <=> SIROHYDROCHLORIN + NADH + 2 PROTON
231. DIOHBUTANONEPSYN-RXN: RIBULOSE-5P <=> FORMATE + PROTON + DIHYDROXY-BUTANONE-P
232. DIPHOSPHOMEVALONTE-DECARBOXYLASE-RXN: CPD-641 + ATP => ADP + DELTA3-ISOPENTENYL-PP + CARBON-DIOXIDE + Pi
233. DLACTDEHYDROGFAD-RXN: D-LACTATE + MENAQUINONE => REDUCED-MENAQUINONE + PYRUVATE
234. DLACTDEHYDROGNAD-RXN: D-LACTATE + NAD <=> NADH + PYRUVATE + PROTON
235. DMK-RXN: OCTAPRENYL-DIPHOSPHATE + PROTON + DIHYDROXYNAPHTHOATE => CPD-12115 + PPI + CARBON-DIOXIDE
236. DTDPKIN-RXN: TDP + ATP <=> TTP + ADP
237. DTMPKI-RXN: TMP + ATP <=> TDP + ADP
238. DTTP_bm_tx: TTP => x_DTTP
239. DUDPKIN-RXN: DUDP + ATP <=> ADP + DUTP
240. DURIDKI-RXN: DEOXYURIDINE + ATP <=> PROTON + DUMP + ADP
241. DUTP-PYROP-RXN: WATER + DUTP => PPI + DUMP + PROTON
242. DXS-RXN: PYRUVATE + PROTON + GAP => DEOXYXYLULOSE-5P + CARBON-DIOXIDE
243. ENZRXN-201-RXN: NADPH + BUTANAL + PROTON => BUTANOL + NADP
244. ETOH_bp_tx: ETOH => x_ETOH
245. F16ALDOLASE-RXN: FRUCTOSE-16-DIPHOSPHATE <=> DIHYDROXY-ACETONE-PHOSPHATE + GAP
246. F16BDEPHOS-RXN: WATER + FRUCTOSE-16-DIPHOSPHATE => Pi + FRUCTOSE-6P
247. FADSYN-RXN: FMN + PROTON + ATP <=> PPI + FAD
248. FAD_bm_tx: FAD => x_FAD
249. FGAMSYN-RXN: GLN + 5-P-RIBOSYL-N-FORMYLGLYCINEAMIDE + WATER + ATP => ADP + PROTON + 5-PHOSPHORIBOSYL-N-FORMYLGLYCINEAMIDINE + Pi + GLT
250. FHLMULTI-RXN: FORMATE + PROTON => HYDROGEN-MOLECULE + CARBON-DIOXIDE
251. FORMATETHFLIG-RXN: FORMATE + ATP + THF => 10-FORMYL-THF + ADP + Pi
252. FORMATE_bp_tx: FORMATE + PROTON => x_FORMATE + x_PROTON
253. FORMIMINOGLUTAMASE-RXN: WATER + N-FORMIMINO-L-GLUTAMATE <=> FORMAMIDE + GLT
254. FORMYLMETHIONINE-DEFORMYLASE-RXN: WATER + N-FORMYLMETHIONINE => FORMATE + MET
255. FORMYLTHFDEFORMYL-RXN: WATER + 10-FORMYL-THF => FORMATE + PROTON + THF
256. FPPSYN-RXN: GERANYL-PP + DELTA3-ISOPENTENYL-PP <=> PPI + FARNESYL-PP
257. FRUCTOKINASE-RXN: ATP + BETA-D-FRUCTOSE <=> FRUCTOSE-6P + ADP + PROTON
258. FUMARYLACETOACETASE-RXN: WATER + 4-FUMARYL-ACETOACETATE => FUM + 3-KETOBUTYRATE + PROTON
259. FUMHYDR-RXN: MAL <=> WATER + FUM
260. GABATRANSAM-RXN: 4-AMINO-BUTYRATE + 2-KETOGLUTARATE <=> GLT + SUCC-S-ALD
261. GAPOXNPHOSPHN-RXN: NAD + GAP + Pi <=> NADH + PROTON + DPG
262. GART-RXN: 10-FORMYL-THF + 5-PHOSPHO-RIBOSYL-GLYCINEAMIDE <=> 5-P-RIBOSYL-N-FORMYLGLYCINEAMIDE + PROTON + THF
263. GARTRANSFORMYL2-RXN: FORMATE + ATP + 5-PHOSPHO-RIBOSYL-GLYCINEAMIDE => ADP + 5-P-RIBOSYL-N-FORMYLGLYCINEAMIDE + PROTON + Pi
264. GCVMULTI-RXN: NAD + GLY + THF-GLU-N => NADH + CARBON-DIOXIDE + AMMONIUM + METHYLENE-THF-GLU-N
265. GDPKIN-RXN: GDP + ATP => GTP + ADP
266. GDPPYPHOSKIN-RXN: GDP + ATP <=> AMP + GUANOSINE-5DP-3DP
267. GDPREDUCT-RXN: GDP + Red-Thioredoxin => WATER + DGDP + Ox-Thioredoxin
268. GKI-RXN: GLYCERATE + ATP => 2-PG + PROTON + ADP
269. GLC-DAG_bm_tx: D-Glucosyl-12-diacyl-glycerols => x_GLC-DAG
270. GLC2-DAG_bm_tx: diacyl-3-O-glucl-1-6-gluc-sn-glycerol => x_GLC2-DAG
271. GLCNACPTRANS-RXN: UDP-N-ACETYL-D-GLUCOSAMINE + CPD-9646 <=> ACETYL-D-GLUCOSAMINYLDIPHOSPHO-UNDECAPRE + UMP
272. GLC_PTS_mm_tx: x_GLC + Hpr-pi-phospho-L-histidines => Hpr-Histidine + GLC-6-P
273. GLC_mm_tx: x_GLC => GLC
274. GLN_AA_bm_tx: GLN => x_GLN
275. GLT_AA_bm_tx: GLT => x_GLT
276. GLT_AA_mm_tx: x_GLT + WATER + ATP => ADP + PROTON + Pi + GLT
277. GLT_NA_AA_mm_tx: x_NA+ + x_GLT => NA+ + GLT
278. GLU6PDEHYDROG-RXN: NADP + GLC-6-P <=> NADPH + PROTON + D-6-P-GLUCONO-DELTA-LACTONE
279. GLUC1PADENYLTRANS-RXN: PROTON + ATP + GLC-1-P => PPI + ADP-D-GLUCOSE
280. GLUC1PURIDYLTRANS-RXN: UTP + PROTON + GLC-1-P <=> PPI + CPD-12575
281. GLUCOKIN-RXN: GLC + ATP => PROTON + ADP + GLC-6-P
282. GLUCONOKIN-RXN: ATP + GLUCONATE => CPD-2961 + PROTON + ADP
283. GLUCONOLACT-RXN: WATER + GLC-D-LACTONE => PROTON + GLUCONATE
284. GLUCOSAMINE-6-P-DEAMIN-RXN: WATER + D-GLUCOSAMINE-6-P <=> AMMONIUM + FRUCTOSE-6P
285. GLUCOSE-1-DEHYDROGENASE-RXN-(NAD): GLC + NAD => PROTON + NADH + GLC-D-LACTONE
286. GLUCOSE-1-DEHYDROGENASE-RXN-(NADP): GLC + NADP => NADPH + GLC-D-LACTONE + PROTON
287. GLUCOSE-1-PHOSPHAT-RXN: WATER + GLC-1-P => Pi + GLC
288. GLUTACONYL-COA-DECARBOXYLASE-RXN: GLUTACONYL-COA + PROTON => CROTONYL-COA + CARBON-DIOXIDE
289. GLUTAMATE-DEHYDROGENASE-RXN: NAD + WATER + GLT <=> NADH + 2-KETOGLUTARATE + AMMONIUM + PROTON
290. GLUTAMATE-N-ACETYLTRANSFERASE-RXN: N-ALPHA-ACETYLORNITHINE + GLT => L-ORNITHINE + ACETYL-GLU
291. GLUTAMATE-SYNTHASE-NADH-RXN: NADH + GLN + PROTON + 2-KETOGLUTARATE => NAD + 2 GLT
292. GLUTAMATESYN-RXN: GLN + 2-KETOGLUTARATE + NADPH + PROTON => NADP + 2 GLT
293. GLUTAMIDOTRANS-RXN: GLN + PHOSPHORIBULOSYL-FORMIMINO-AICAR-P <=> PROTON + AICAR + D-ERYTHRO-IMIDAZOLE-GLYCEROL-P + GLT
294. GLUTAMIN-RXN: WATER + GLN => GLT + AMMONIUM
295. GLUTAMINESYN-RXN: AMMONIUM + ATP + GLT => ADP + GLN + PROTON + Pi
296. GLUTARYL-COA-DEHYDROG-RXN: GLUTARYL-COA + MENAQUINONE <=> REDUCED-MENAQUINONE + GLUTACONYL-COA
297. GLUTATHIONE-PEROXIDASE-RXN: 2 GLUTATHIONE + HYDROGEN-PEROXIDE => 2 WATER + OXIDIZED-GLUTATHIONE
298. GLUTATHIONE-REDUCT-NADPH-RXN: NADPH + PROTON + OXIDIZED-GLUTATHIONE => 2 GLUTATHIONE + NADP
299. GLUTDECARBOX-RXN: GLT + PROTON => 4-AMINO-BUTYRATE + CARBON-DIOXIDE
300. GLUTDEHYD-RXN: WATER + NADP + GLT <=> NADPH + 2-KETOGLUTARATE + AMMONIUM + PROTON
301. GLUTRACE-RXN: GLT <=> D-GLT
302. GLY3KIN-RXN: GLYCERATE + ATP => G3P + ADP + PROTON
303. GLYC3PDEHYDROGBIOSYN-RXN-(NADP): NADPH + DIHYDROXY-ACETONE-PHOSPHATE + PROTON => NADP + GLYCEROL-3P
304. GLYCDEH-RXN: GLYCEROL + NAD <=> DIHYDROXYACETONE + NADH + PROTON
305. GLYCERATE-DEHYDROGENASE-RXN: GLYCERATE + NAD => PROTON + NADH + OH-PYR
306. GLYCEROL-KIN-RXN: ATP + GLYCEROL => PROTON + GLYCEROL-3P + ADP
307. GLYCERONE-KINASE-RXN: DIHYDROXYACETONE + ATP <=> DIHYDROXY-ACETONE-PHOSPHATE + ADP + PROTON
308. GLYCINE--TRNA-LIGASE-RXN: GLY-tRNAs + GLY + ATP => PPI + Charged-GLY-tRNAs + AMP
309. GLYCOGENSYN-RXN: WATER + ADP-D-GLUCOSE <=> PROTON + ADP + glycogen
310. GLYCOPHOSPHORYL-RXN: Pi + glycogen => WATER + GLC-1-P
311. GLYOHMETRANS-RXN: SER + THF <=> WATER + GLY + METHYLENE-THF
312. GLYOXIII-RXN: WATER + METHYL-GLYOXAL => D-LACTATE + PROTON
313. GLYRIBONUCSYN-RXN: 5-P-BETA-D-RIBOSYL-AMINE + GLY + ATP => ADP + PROTON + Pi + 5-PHOSPHO-RIBOSYL-GLYCINEAMIDE
314. GLY_AA_bm_tx: GLY => x_GLY
315. GLY_AA_mm_tx: x_GLY => GLY
316. GMKALT-RXN: DGMP + ATP <=> DGDP + ADP
317. GMP-REDUCT-RXN: 2 PROTON + NADPH + GMP => NADP + AMMONIUM + IMP
318. GMP-SYN-GLUT-RXN: GLN + WATER + ATP + XANTHOSINE-5-PHOSPHATE => PPI + 2 PROTON + AMP + GMP + GLT
319. GMP-SYN-NH3-RXN: AMMONIUM + ATP + XANTHOSINE-5-PHOSPHATE => PPI + 2 PROTON + AMP + GMP
320. GPPSYN-RXN: CPD-4211 + DELTA3-ISOPENTENYL-PP <=> PPI + GERANYL-PP
321. GSAAMINOTRANS-RXN: GLUTAMATE-1-SEMIALDEHYDE <=> 5-AMINO-LEVULINATE
322. GTP-CYCLOHYDRO-I-RXN: WATER + GTP <=> DIHYDRONEOPTERIN-P3 + PROTON + FORMATE
323. GTP-CYCLOHYDRO-II-RXN: GTP + 3 WATER <=> FORMATE + PPI + 2 PROTON + DIAMINO-OH-PHOSPHORIBOSYLAMINO-PYR
324. GTPPYPHOSKIN-RXN: GTP + ATP <=> AMP + GDP-TP
325. GTP_bm_tx: GTP => x_GTP
326. GUANINE-DEAMINASE-RXN: WATER + GUANINE + PROTON <=> XANTHINE + AMMONIUM
327. GUANPRIBOSYLTRAN-RXN: GUANINE + PRPP => PPI + GMP
328. GUANYL-KIN-RXN: GMP + ATP <=> GDP + ADP
329. H2NEOPTERINALDOL-RXN: DIHYDRO-NEO-PTERIN <=> AMINO-OH-HYDROXYMETHYL-DIHYDROPTERIDINE + GLYCOLALDEHYDE
330. H2NEOPTERINP3PYROPHOSPHOHYDRO-RXN: WATER + DIHYDRONEOPTERIN-P3 <=> DIHYDRONEOPTERIN-P + PPI + PROTON
331. H2PTERIDINEPYROPHOSPHOKIN-RXN: AMINO-OH-HYDROXYMETHYL-DIHYDROPTERIDINE + ATP <=> AMP + DIHYDROPTERIN-CH2OH-PP + PROTON
332. H2PTEROATESYNTH-RXN: P-AMINO-BENZOATE + DIHYDROPTERIN-CH2OH-PP <=> PPI + 7-8-DIHYDROPTEROATE
333. HADTHAUERA-RXN: NAD + 6-HYDROXYCYCLOHEX-1-ENE-1-CARBONYL-COA <=> NADH + 6-OXOCYCLOHEX-1-ENE-1-CARBONYL-COA + PROTON
334. HEMN-RXN: 2 S-ADENOSYLMETHIONINE + COPROPORPHYRINOGEN_III => PROTOPORPHYRINOGEN + 2 CARBON-DIOXIDE + 2 MET + 2 CH33ADO
335. HISTALDEHYD-RXN: NAD + WATER + HISTIDINAL <=> NADH + 2 PROTON + HIS
336. HISTAMINOTRANS-RXN: IMIDAZOLE-ACETOL-P + GLT <=> 2-KETOGLUTARATE + L-HISTIDINOL-P
337. HISTCYCLOHYD-RXN: WATER + PHOSPHORIBOSYL-AMP <=> PHOSPHORIBOSYL-FORMIMINO-AICAR-P
338. HISTIDINE-AMMONIA-LYASE-RXN: HIS <=> UROCANATE + AMMONIUM
339. HISTIDPHOS-RXN: WATER + L-HISTIDINOL-P <=> HISTIDINOL + Pi
340. HISTOLDEHYD-RXN: HISTIDINOL + NAD <=> NADH + PROTON + HISTIDINAL
341. HISTPRATPHYD-RXN: WATER + PHOSPHORIBOSYL-ATP <=> PPI + PHOSPHORIBOSYL-AMP + 2 PROTON
342. HIS_AA_bm_tx: HIS => x_HIS
343. HIS_AA_mm_tx: x_HIS => HIS
344. HOMOCYSMET-RXN: CPD-1302 + HOMO-CYS <=> CPD-1301 + MET
345. HOMOCYSMETB12-RXN: HOMO-CYS + 5-METHYL-THF => THF + MET
346. HOMOSERDEHYDROG-RXN-(NAD): HOMO-SER + NAD <=> PROTON + NADH + L-ASPARTATE-SEMIALDEHYDE
347. HOMOSERDEHYDROG-RXN-(NADP): NADP + HOMO-SER <=> NADPH + PROTON + L-ASPARTATE-SEMIALDEHYDE
348. HOMOSERINE-O-ACETYLTRANSFERASE-RXN: ACETYL-COA + HOMO-SER <=> CO-A + CPD-667
349. HOMOSERKIN-RXN: HOMO-SER + ATP => PROTON + O-PHOSPHO-L-HOMOSERINE + ADP
350. HS_tx: HS => x_HS
351. HYDROXYMETHYLGLUTARYL-COA-LYASE-RXN: 3-HYDROXY-3-METHYL-GLUTARYL-COA => ACETYL-COA + 3-KETOBUTYRATE
352. HYDROXYMETHYLGLUTARYL-COA-REDUCTASE-RXN: MEVALONATE + 2 NAD + CO-A <=> 2 NADH + 2 PROTON + 3-HYDROXY-3-METHYL-GLUTARYL-COA
353. HYDROXYMETHYLGLUTARYL-COA-SYNTHASE-RXN: ACETOACETYL-COA + WATER + ACETYL-COA => PROTON + CO-A + 3-HYDROXY-3-METHYL-GLUTARYL-COA
354. HYDROXYPYRUVATE-REDUCTASE-RXN-(NADP): NADPH + PROTON + OH-PYR => NADP + GLYCERATE
355. HYPOXANPRIBOSYLTRAN-RXN: PRPP + HYPOXANTHINE => IMP + PPI
356. IGPSYN-RXN: PROTON + CARBOXYPHENYLAMINO-DEOXYRIBULOSE-P => WATER + INDOLE-3-GLYCEROL-P + CARBON-DIOXIDE
357. ILE_AA_bm_tx: ILE => x_ILE
358. ILE_AA_mm_tx: x_ILE => ILE
359. IMIDAZOLONEPROPIONASE-RXN: WATER + 4-IMIDAZOLONE-5-PROPIONATE <=> N-FORMIMINO-L-GLUTAMATE
360. IMIDPHOSDEHYD-RXN: D-ERYTHRO-IMIDAZOLE-GLYCEROL-P <=> WATER + IMIDAZOLE-ACETOL-P
361. IMP-DEHYDROG-RXN: NAD + WATER + IMP <=> NADH + XANTHOSINE-5-PHOSPHATE + PROTON
362. IMPCYCLOHYDROLASE-RXN: PHOSPHORIBOSYL-FORMAMIDO-CARBOXAMIDE => WATER + IMP
363. INOPHOSPHOR-RXN: INOSINE + Pi <=> RIBOSE-1P + HYPOXANTHINE
364. INORGPYROPHOSPHAT-RXN: WATER + PPI => 2 Pi + PROTON
365. IPPISOM-RXN: DELTA3-ISOPENTENYL-PP <=> CPD-4211
366. ISOCHORMAT-RXN: WATER + ISOCHORISMATE <=> DIHYDRO-DIOH-BENZOATE + PYRUVATE
367. ISOCHORSYN-RXN: CHORISMATE <=> ISOCHORISMATE
368. ISOCITDEH-RXN: NADP + THREO-DS-ISO-CITRATE <=> NADPH + CARBON-DIOXIDE + 2-KETOGLUTARATE
369. L-ALPHA-ALANINE_AA_bm_tx: L-ALPHA-ALANINE => x_ALA
370. L-ALPHA-ALANINE_AA_mm_tx: x_ALA => L-ALPHA-ALANINE
371. L-ALPHA-ALANINE_NA_AA_mm_tx: x_ALA + x_NA+ => NA+ + L-ALPHA-ALANINE
372. L-ASPARTATE-OXID-RXN: L-ASPARTATE + OXYGEN-MOLECULE => HYDROGEN-PEROXIDE + IMINOASPARTATE + PROTON
373. L-ASPARTATE_AA_bm_tx: L-ASPARTATE => x_ASP
374. L-ASPARTATE_AA_mm_tx: x_L-ASPARTATE => L-ASPARTATE
375. L-GLN-FRUCT-6-P-AMINOTRANS-RXN: GLN + FRUCTOSE-6P <=> D-GLUCOSAMINE-6-P + GLT
376. L-IDITOL-2-DEHYDROGENASE-RXN: CPD-369 + NAD => NADH + CPD-15616 + PROTON
377. L-LACTATE-DEHYDROGENASE-RXN: L-LACTATE + NAD <=> NADH + PYRUVATE + PROTON
378. L-LACTATE_bp_tx: L-LACTATE + PROTON => x_L-LACTATE + x_PROTON
379. L-LACTDEHYDROGFMN-RXN: L-LACTATE + MENAQUINONE => REDUCED-MENAQUINONE + PYRUVATE
380. LACTATE-RACEMASE-RXN: L-LACTATE <=> D-LACTATE
381. LACTOSE-6-PHOSPHATE-ISOMERASE-RXN: CPD-1241 <=> TAGATOSE-6-PHOSPHATE
382. LACTOSE6P-HYDROXY-RXN: WATER + LACTOSE-6P => GLC + CPD-1241
383. LEU_AA_bm_tx: LEU => x_LEU
384. LEU_AA_mm_tx: x_LEU => LEU
385. LINOLENOYL-RXN: LINOLENIC_ACID + ATP + CO-A => LINOLENOYL-COA + PPI + AMP
386. LTA_bm_tx: Type-I-LTA => x_LTA
387. LUMAZINESYN-RXN: AMINO-RIBOSYLAMINO-1H-3H-PYR-DIONE + DIHYDROXY-BUTANONE-P <=> DIMETHYL-D-RIBITYL-LUMAZINE + PROTON + 2 WATER + Pi
388. LYS_AA_bm_tx: LYS => x_LYS
389. LYS_AA_mm_tx: x_LYS + x_PROTON => PROTON + LYS
390. MALATE--COA-LIGASE-RXN: ATP + CO-A + MAL <=> ADP + CPD-208 + Pi
391. MALATE-DEH-RXN: MAL + NAD <=> PROTON + NADH + OXALACETIC_ACID
392. MALIC-NADP-RXN: NADP + MAL => NADPH + PYRUVATE + CARBON-DIOXIDE
393. MALYL-COA-LYASE-RXN: CPD-208 <=> ACETYL-COA + GLYOX
394. MANNPISOM-RXN: MANNOSE-6P <=> FRUCTOSE-6P
395. MEPROPCOA-FAD-RXN: ISOBUTYRYL-COA + MENAQUINONE <=> REDUCED-MENAQUINONE + METHACRYLYL-COA
396. METHENYLTHFCYCLOHYDRO-RXN: WATER + 5-10-METHENYL-THF <=> 10-FORMYL-THF + PROTON
397. METHYLACETOACETYLCOATHIOL-RXN: CO-A + 2-METHYL-ACETO-ACETYL-COA <=> ACETYL-COA + PROPIONYL-COA
398. METHYLACYLYLCOA-HYDROXY-RXN: WATER + METHACRYLYL-COA => CPD-12173
399. METHYLENETHFDEHYDROG-NADP-RXN: METHYLENE-THF + NADP <=> NADPH + 5-10-METHENYL-THF
400. METHYLTHIOADENOSINE-NUCLEOSIDASE-RXN: WATER + 5-METHYLTHIOADENOSINE => CPD-560 + ADENINE
401. MET_AA_bm_tx: MET => x_MET
402. MET_AA_mm_tx: x_MET + WATER + ATP => ADP + PROTON + MET + Pi
403. MEVALONATE-KINASE-RXN: MEVALONATE + ATP <=> CPD-499 + ADP + PROTON
404. MMUM-RXN: CPD-397 + HOMO-CYS => 2 MET + PROTON
405. MYO-INOSITOL-1-PHOSPHATE-SYNTHASE-RXN: GLC-6-P <=> 1-L-MYO-INOSITOL-1-P
406. MYO-INOSITOL-1OR-4-MONOPHOSPHATASE-RXN: WATER + 1-L-MYO-INOSITOL-1-P => Pi + MYO-INOSITOL
407. Menaquinone_bm_tx: MENAQUINONE => x_Menaquinone
408. N-ACETYLGLUTPREDUCT-RXN: N-ACETYL-GLUTAMYL-P + PROTON + NADPH => CPD-469 + NADP + Pi
409. N-ACETYLTRANSFER-RXN: GLT + ACETYL-COA => CO-A + PROTON + ACETYL-GLU
410. NA+_H+_tx: x_NA+ + x_PROTON <=> NA+ + PROTON
411. NACGLCTRANS-RXN: UDP-N-ACETYL-D-GLUCOSAMINE + C5 <=> UDP + C6 + PROTON
412. NAD-KIN-RXN: NAD + ATP => PROTON + NADP + ADP
413. NAD-SYNTH-GLN-RXN: GLN + WATER + ATP + DEAMIDO-NAD => NAD + PPI + PROTON + AMP + GLT
414. NAD-SYNTH-NH3-RXN: AMMONIUM + ATP + DEAMIDO-NAD => NAD + PPI + PROTON + AMP
415. NADH-DEHYDROG-A-RXN: NADH + MENAQUINONE + 5 PROTON => NAD + 4 x_PROTON + REDUCED-MENAQUINONE
416. NADH_bm_tx: NADH => x_NADH
417. NADPH-DEHYDROGENASE-FLAVIN-RXN: CPD-316 + NADP <=> NADPH + RIBOFLAVIN + 2 PROTON
418. NADPH_bm_tx: NADPH => x_NADPH
419. NADPYROPHOSPHAT-RXN: WATER + NAD => AMP + NICOTINAMIDE_NUCLEOTIDE + 2 PROTON
420. NADP_bm_tx: NADP => x_NADP
421. NAD_bm_tx: NAD => x_NAD
422. NAG1P-URIDYLTRANS-RXN: UTP + N-ACETYL-D-GLUCOSAMINE-1-P + PROTON <=> UDP-N-ACETYL-D-GLUCOSAMINE + PPI
423. NAG6PDEACET-RXN: WATER + N-ACETYL-D-GLUCOSAMINE-6-P <=> D-GLUCOSAMINE-6-P + ACET
424. NAPHTHOATE-SYN-RXN: CPD-6972 + PROTON <=> WATER + CPD-9925
425. NIACINE_mm_tx: x_NIACINE => NIACINE
426. NICONUCADENYLYLTRAN-RXN: PROTON + NICOTINATE_NUCLEOTIDE + ATP => PPI + DEAMIDO-NAD
427. NICOTINAMID-RXN: WATER + NIACINAMIDE => NIACINE + AMMONIUM
428. NICOTINATEPRIBOSYLTRANS-RXN: NIACINE + PRPP + WATER + ATP => ADP + PPI + Pi + NICOTINATE_NUCLEOTIDE
429. NITRATE-REDUCTASE-CYTOCHROME-RXN: 2 Cytochromes-C-Reduced + 2 PROTON + NITRATE => NITRITE + WATER + 2 Cytochromes-C-Oxidized
430. NITRIC-OXIDE-SYNTHASE-RXN: 3 NADPH + PROTON + 2 ARG + 4 OXYGEN-MOLECULE => 4 WATER + 2 L-CITRULLINE + 2 NITRIC-OXIDE + 3 NADP
431. NMNAMIDOHYDRO-RXN: WATER + NICOTINAMIDE_NUCLEOTIDE => NICOTINATE_NUCLEOTIDE + AMMONIUM
432. O-SUCCHOMOSERLYASE-RXN: O-SUCCINYL-L-HOMOSERINE + CYS <=> SUC + L-CYSTATHIONINE + PROTON
433. O-SUCCINYLBENZOATE-COA-LIG-RXN: O-SUCCINYLBENZOATE + ATP + CO-A => CPD-6972 + PPI + AMP
434. O-SUCCINYLBENZOATE-COA-SYN-RXN: CPD-9923 <=> WATER + O-SUCCINYLBENZOATE
435. OAHTHAUERA-RXN: 2 WATER + 6-OXOCYCLOHEX-1-ENE-1-CARBONYL-COA <=> 3-HYDROXYPIMELYL-COA + PROTON
436. OHMETHYLBILANESYN-RXN: WATER + 4 PORPHOBILINOGEN <=> HYDROXYMETHYLBILANE + 4 AMMONIUM
437. OHMETPYRKIN-RXN: HMP + ATP <=> AMINO-HYDROXYMETHYL-METHYL-PYR-P + ADP + PROTON
438. ORNCARBAMTRANSFER-RXN: CARBAMOYL-P + L-ORNITHINE <=> PROTON + Pi + L-CITRULLINE
439. ORNITHINE-CYCLODEAMINASE-RXN: L-ORNITHINE => PRO + AMMONIUM
440. ORNITHINE-GLU-AMINOTRANSFORASE-RXN: 2-KETOGLUTARATE + L-ORNITHINE <=> L-GLUTAMATE_GAMMA-SEMIALDEHYDE + GLT
441. ORNMUTST-RXN: CPD-217 <=> 24DINH2-PENTANOATE
442. OROPRIBTRANS-RXN: OROTATE + PRPP => PPI + OROTIDINE-5-PHOSPHATE
443. OROTATE-REDUCTASE-NADH-RXN: DI-H-OROTATE + NAD <=> OROTATE + NADH + PROTON
444. OROTPDECARB-RXN: OROTIDINE-5-PHOSPHATE + PROTON => CARBON-DIOXIDE + UMP
445. OXYGEN-MOLECULE_tx: x_O2 <=> OXYGEN-MOLECULE
446. P-PANTOCYSDECARB-RXN: R-4-PHOSPHOPANTOTHENOYL-L-CYSTEINE + PROTON => CARBON-DIOXIDE + PANTETHEINE-P
447. P-PANTOCYSLIG-RXN: CYS + CTP + 4-P-PANTOTHENATE => PPI + PROTON + R-4-PHOSPHOPANTOTHENOYL-L-CYSTEINE + CMP
448. PABASYN-RXN: CHORISMATE + GLN <=> 4-AMINO-4-DEOXYCHORISMATE + GLT
449. PANTEPADENYLYLTRAN-RXN: PROTON + ATP + PANTETHEINE-P <=> PPI + DEPHOSPHO-COA
450. PANTOATE-BETA-ALANINE-LIG-RXN: L-PANTOATE + ATP + B-ALANINE => PPI + PROTON + PANTOTHENATE + AMP
451. PANTOTHENATE-KIN-RXN: PANTOTHENATE + ATP <=> 4-P-PANTOTHENATE + ADP + PROTON
452. PA_synth_NADPH: NADPH + 2 PALMITATE + DIHYDROXY-ACETONE-PHOSPHATE <=> L-PHOSPHATIDATE + NADP
453. PEPCARBOX-RXN: PHOSPHO-ENOL-PYRUVATE + HCO3 => Pi + OXALACETIC_ACID
454. PEPCARBOXYKIN-RXN: OXALACETIC_ACID + ATP => PHOSPHO-ENOL-PYRUVATE + CARBON-DIOXIDE + ADP
455. PEPDEPHOS-RXN: PROTON + PHOSPHO-ENOL-PYRUVATE + ADP => PYRUVATE + ATP
456. PEPSYNTH-RXN: PYRUVATE + WATER + ATP => PHOSPHO-ENOL-PYRUVATE + 2 PROTON + AMP + Pi
457. PGLUCISOM-RXN: GLC-6-P <=> FRUCTOSE-6P
458. PGLYCDEHYDROG-RXN: G3P + NAD <=> 3-P-HYDROXYPYRUVATE + NADH + PROTON
459. PGPPHOSPHA-RXN: WATER + L-1-PHOSPHATIDYL-GLYCEROL-P => Pi + L-1-PHOSPHATIDYL-GLYCEROL
460. PG_bm_tx: L-1-PHOSPHATIDYL-GLYCEROL => x_PG
461. PHEAMINOTRANS-RXN: PHENYL-PYRUVATE + GLT <=> 2-KETOGLUTARATE + PHE
462. PHENYLPYRUVATE-TAUTOMERASE-RXN: PHENYL-PYRUVATE <=> ENOL-PHENYLPYRUVATE
463. PHE_AA_bm_tx: PHE => x_PHE
464. PHE_AA_mm_tx: x_PHE => PHE
465. PHOSACETYLTRANS-RXN: Pi + ACETYL-COA <=> CO-A + ACETYL-P
466. PHOSGLYPHOS-RXN: G3P + ATP <=> DPG + ADP
467. PHOSMANMUT-RXN: MANNOSE-1P <=> MANNOSE-6P
468. PHOSNACMURPENTATRANS-RXN: C1 + CPD-9646 => UMP + C5
469. PHOSPHAGLYPSYN-RXN: CDPDIACYLGLYCEROL + GLYCEROL-3P <=> PROTON + L-1-PHOSPHATIDYL-GLYCEROL-P + CMP
470. PHOSPHATE-BUTYRYLTRANSFERASE-RXN: BUTYRYL-COA + Pi <=> CO-A + BUTYRYL-P
471. PHOSPHOMEVALONATE-KINASE-RXN: CPD-499 + ATP <=> CPD-641 + ADP
472. PIA1_bf_bm_tx: PIA1 => x_PIA1
473. PIA1_synth: WATER + UDP-N-ACETYL-D-GLUCOSAMINE => PIA1 + UDP + PROTON
474. PIA2_bf_bm_tx: PIA2 => x_PIA2
475. PIA2_synth: WATER + PIA1 => PIA2 + ACET
476. PIA3_bf_bm_tx: PIA3 => x_PIA3
477. PIA3_synth: PIA1 + SUC-COA => CO-A + PIA3
478. PORPHOBILSYNTH-RXN: 2 5-AMINO-LEVULINATE <=> 2 WATER + PORPHOBILINOGEN + PROTON
479. PPENTOMUT-RXN: RIBOSE-1P <=> RIBOSE-5P
480. PPGPPSYN-RXN: WATER + GUANOSINE-5DP-3DP => GDP + PPI + PROTON
481. PPPGPPHYDRO-RXN: WATER + GDP-TP => Pi + GUANOSINE-5DP-3DP + PROTON
482. PRAISOM-RXN: N-5-PHOSPHORIBOSYL-ANTHRANILATE <=> CARBOXYPHENYLAMINO-DEOXYRIBULOSE-P
483. PRDABST-RXN: D-PROLINE + NADH + PROTON <=> 5-AMINOPENTANOATE + NAD
484. PREPHENATEDEHYDRAT-RXN: PREPHENATE + PROTON => WATER + PHENYL-PYRUVATE + CARBON-DIOXIDE
485. PREPHENATEDEHYDROG-RXN: PREPHENATE + NAD => NADH + P-HYDROXY-PHENYLPYRUVATE + CARBON-DIOXIDE
486. PRIBFAICARPISOM-RXN: PHOSPHORIBOSYL-FORMIMINO-AICAR-P <=> PHOSPHORIBULOSYL-FORMIMINO-AICAR-P
487. PRODISULFREDUCT-A-RXN: Ox-Glutaredoxins + 2 GLUTATHIONE <=> Red-Glutaredoxins + OXIDIZED-GLUTATHIONE
488. PROLINE-RACEMASE-RXN: PRO <=> D-PROLINE
489. PROPCOASYN-RXN: MENAQUINONE + PROPIONYL-COA <=> REDUCED-MENAQUINONE + ACRYLYL-COA
490. PROPIONATE--COA-LIGASE-RXN: PROPIONATE + ATP + CO-A => PROPIONYL-COA + PPI + AMP
491. PROTOHEMEFERROCHELAT-RXN: PROTOPORPHYRIN_IX + FE+2 <=> PROTOHEME + 2 PROTON
492. PROTOPORGENOXI-RXN: PROTOPORPHYRINOGEN + 3 OXYGEN-MOLECULE => 3 HYDROGEN-PEROXIDE + PROTOPORPHYRIN_IX
493. PRO_AA_bm_tx: PRO => x_PRO
494. PRO_AA_mm_tx: x_PRO + x_NA+ => NA+ + PRO
495. PRPPAMIDOTRANS-RXN: GLN + WATER + PRPP => 5-P-BETA-D-RIBOSYL-AMINE + PPI + GLT
496. PRPPSYN-RXN: ATP + RIBOSE-5P => AMP + PRPP + PROTON
497. PRTRANS-RXN: PPI + N-5-PHOSPHORIBOSYL-ANTHRANILATE <=> ANTHRANILATE + PRPP
498. PSERTRANSAM-RXN: 3-P-SERINE + 2-KETOGLUTARATE <=> 3-P-HYDROXYPYRUVATE + GLT
499. PSEUDOURIDINE-KINASE-RXN: ATP + CPD-497 <=> PROTON + ADP + PSEUDOURIDINE-5-P
500. PYRIMSYN1-RXN: S-ADENOSYLMETHIONINE + 5-PHOSPHORIBOSYL-5-AMINOIMIDAZOLE => FORMATE + 3 PROTON + MET + CARBON-MONOXIDE + AMINO-HYDROXYMETHYL-METHYL-PYR-P + CH33ADO
501. PYRIMSYN3-RXN: AMINO-HYDROXYMETHYL-METHYL-PYR-P + ATP <=> ADP + AMINO-HYDROXYMETHYL-METHYLPYRIMIDINE-PP
502. PYRROLINECARBDEHYDROG-RXN: NAD + L-DELTA1-PYRROLINE_5-CARBOXYLATE + 2 WATER => NADH + PROTON + GLT
503. PYRROLINECARBREDUCT-RXN-(NAD): 2 PROTON + L-DELTA1-PYRROLINE_5-CARBOXYLATE + NADH => PRO + NAD
504. PYRROLINECARBREDUCT-RXN-(NADP): NADPH + L-DELTA1-PYRROLINE_5-CARBOXYLATE + 2 PROTON => NADP + PRO
505. PYRUFLAVREDUCT-RXN: 2 Oxidized-ferredoxins + PYRUVATE + CO-A => 2 Reduced-ferredoxins + CARBON-DIOXIDE + PROTON + ACETYL-COA
506. PYRUVATE-CARBOXYLASE-RXN: PYRUVATE + HCO3 + ATP => ADP + OXALACETIC_ACID + PROTON + Pi
507. PYRUVATEORTHOPHOSPHATE-DIKINASE-RXN: PYRUVATE + ATP + Pi => PHOSPHO-ENOL-PYRUVATE + PROTON + AMP + PPI
508. PYRUVDEH-RXN: NAD + PYRUVATE + CO-A => NADH + CARBON-DIOXIDE + ACETYL-COA
509. PYRUVFORMLY-RXN: CO-A + PYRUVATE => FORMATE + ACETYL-COA
510. Palmitate_synth: 14 NADPH + 7 ATP + 6 PROTON + WATER + 8 ACETYL-COA <=> 14 NADP + 7 ADP + PALMITATE + 8 CO-A + 7 Pi
511. PepGly_bm_tx: CPD-12230 => x_PepGly
512. Pi_tx: WATER + x_Pi + ATP => ADP + PROTON + 2 Pi
513. QUINOLINATE-SYNTHA-RXN: DIHYDROXY-ACETONE-PHOSPHATE + IMINOASPARTATE <=> 2 WATER + QUINOLINATE + Pi
514. QUINOPRIBOTRANS-RXN: QUINOLINATE + 2 PROTON + PRPP => PPI + CARBON-DIOXIDE + NICOTINATE_NUCLEOTIDE
515. R10-RXN: CPD-26 <=> RIBULOSE-5P + FORMALDEHYDE
516. R11-RXN: BUTYRYL-COA + ACET <=> BUTYRIC_ACID + ACETYL-COA
517. R12-RXN: CPD-26 <=> FRUCTOSE-6P
518. R222-RXN: NAD + WATER + CPD-371 => NADH + CPD-195 + 2 PROTON
519. R223-RXN: CPD-195 + ATP + CO-A => PPI + CPD-196 + AMP
520. R265-RXN: CPD-533 + MENAQUINONE <=> REDUCED-MENAQUINONE + CYCLOHEXA-15-DIENE-1-CARBONYL-COA
521. R282-RXN: CPD-577 + MENAQUINONE <=> REDUCED-MENAQUINONE + CPD-533
522. R345-RXN: 4 GLN + CPD-690 + 4 WATER + 4 ATP => 4 ADP + CPD-691 + 4 PROTON + 4 Pi + 4 GLT
523. R621-RXN: NADH + 2 NITRIC-OXIDE + 2 OXYGEN-MOLECULE => NAD + PROTON + 2 NITRATE
524. RIB5PISOM-RXN: RIBOSE-5P <=> RIBULOSE-5P
525. RIBITOL-5-PHOSPHATE-2-DEHYDROGENASE-RXN: NADPH + RIBULOSE-5P + PROTON => NADP + CPD-372
526. RIBOFLAVIN-SYN-RXN: 2 DIMETHYL-D-RIBITYL-LUMAZINE + PROTON <=> AMINO-RIBOSYLAMINO-1H-3H-PYR-DIONE + RIBOFLAVIN
527. RIBOFLAVINKIN-RXN: RIBOFLAVIN + ATP <=> FMN + PROTON + ADP
528. RIBOFLAVINSYNDEAM-RXN: WATER + DIAMINO-OH-PHOSPHORIBOSYLAMINO-PYR + PROTON <=> CPD-602 + AMMONIUM
529. RIBOFLAVINSYNREDUC-RXN: NADPH + CPD-602 + PROTON => NADP + CPD-1086
530. RIBOKIN-RXN: RIBOSE + ATP <=> PROTON + ADP + CPD-15318
531. RIBONUCLEOSIDE-DIP-REDUCTII-RXN: CDP + Reduced-NrdH-Proteins => WATER + Oxidized-NrdH-Proteins + DCDP
532. RIBOPHOSPHAT-RXN: WATER + CPD-1086 <=> AMINO-RIBOSYLAMINO-1H-3H-PYR-DIONE + Pi
533. RIBOSYLHOMOCYSTEINASE-RXN: CPD-564 <=> HOMO-CYS + DIHYDROXYPENTANEDIONE
534. RIBULP3EPIM-RXN: RIBULOSE-5P <=> XYLULOSE-5-PHOSPHATE
535. RIBULPEPIM-RXN: L-RIBULOSE-5-P <=> XYLULOSE-5-PHOSPHATE
536. RR-BUTANEDIOL-DEHYDROGENASE-RXN: NAD + BUTANEDIOL <=> ACETOIN + NADH + PROTON
537. RXN-0: PUTRESCINE + ACETYL-COA => CO-A + PROTON + CPD-569
538. RXN-10: L-ASPARTATE + ATP + O-UREIDOHOMOSERINE => CANAVANINOSUCCINATE + PPI + PROTON + AMP
539. RXN-10015: DIHYDROXYPENTANEDIONE <=> CPD-10773
540. RXN-10016: DIHYDROXYPENTANEDIONE <=> CPD-10775
541. RXN-10017: WATER + CPD-10773 <=> CPD-10774
542. RXN-10018: WATER + CPD-10775 <=> CPD-10776
543. RXN-10055: 3 WATER + GTP => 2 Pi + 2 PROTON + CPD-10808
544. RXN-10063: GTP + WATER => FORMATE + PPI + PROTON + CPD-10812
545. RXN-10089: NAD + WATER + IMIDAZOLE_ACETALDEHYDE => NADH + 4-IMIDAZOLEACETATE + 2 PROTON
546. RXN-10639: GLC-1-P <=> CPD-448
547. RXN-10642: CPD-11444 + 4 PROTON => COPROPORPHYRINOGEN_I + 4 CARBON-DIOXIDE
548. RXN-10698: CPD-11519 + NAD => CPD-11520 + NADH + PROTON
549. RXN-10702: CPD-11523 + NAD => NADH + CPD-11524 + PROTON
550. RXN-10703: NAD + CPD-11527 => CPD-11528 + NADH + PROTON
551. RXN-10711: WATER + CPD-10546 => METOH + INDOLE_ACETATE_AUXIN + PROTON
552. RXN-10715: NAD + INDOLE_ACETALDEHYDE + WATER => NADH + INDOLE_ACETATE_AUXIN + 2 PROTON
553. RXN-10779: CYS + 5-HYDROXYINDOLE_ACETALDEHYDE <=> WATER + CPD-11670
554. RXN-10780: NAD + WATER + 5-HYDROXYINDOLE_ACETALDEHYDE => NADH + 2 PROTON + 5-HYDROXYINDOLE_ACETATE
555. RXN-10781: CPD-11671 + NAD => PROTON + NADH + 5-HYDROXYINDOLE_ACETALDEHYDE
556. RXN-10814: 2-KETOGLUTARATE + PHE <=> PHENYL-PYRUVATE + GLT
557. RXN-10851: 2 CPD-11281 + 2 PROTON <=> HS + CPD-11763
558. RXN-10857: CPD-11770 => AMINO-OH-HYDROXYMETHYL-DIHYDROPTERIDINE + GLYCOLALDEHYDE
559. RXN-10911: CPD-11878 + NAD => PROTON + NADH + DIHYDROXYPHENYLGLYCOLALDEHYDE
560. RXN-10912: DIHYDROXYPHENYLGLYCOLALDEHYDE + NAD + WATER => NADH + 2 PROTON + CPD-11879
561. RXN-10915: CPD-11497 + NAD <=> CPD-11876 + NADH + PROTON
562. RXN-10917: NAD + WATER + CPD-11876 => NADH + 2 PROTON + VANILLYL_MANDELATE
563. RXN-11028: CPD-11994 + C1 <=> CPD-11997 + UMP
564. RXN-11029: UDP-N-ACETYL-D-GLUCOSAMINE + CPD-11997 <=> UDP + PROTON + CPD-11998
565. RXN-11030: 4 WATER + 2 CPD-12260 <=> 4 D-ALANINE + PROTON + CPD-11984 + CPD-11999
566. RXN-11031: 4 WATER + 2 CPD-12260 <=> CPD-12000 + 4 D-ALANINE + PROTON + CPD-11984
567. RXN-11032: PROTON + NADH + DIACETYL => ACETOIN + NAD
568. RXN-11065: 2 CPD-12259 + 3 WATER => UNDECAPRENYL-DIPHOSPHATE + PROTON + 4 D-ALANINE + CPD-12230
569. RXN-11213: NAD + CH3-MALONATE-S-ALD + WATER + CO-A => PROPIONYL-COA + NADH + HCO3 + PROTON
570. RXN-11245: NAD + CPD-12199 => PROTON + NADH + CPD-10600
571. RXN-11291: 2 CPD-12297 <=> UNDECAPRENYL-DIPHOSPHATE + CPD-12259 + PROTON
572. RXN-11295: Charged-GLY-tRNAs + CPD-12298 <=> GLY-tRNAs + PROTON + CPD-12242
573. RXN-11296: 2 Charged-GLY-tRNAs + CPD-12242 <=> 2 GLY-tRNAs + 2 PROTON + CPD-12243
574. RXN-11297: 2 Charged-GLY-tRNAs + CPD-12243 => CPD-12297 + 2 GLY-tRNAs + 2 PROTON
575. RXN-11301: 2 CPD-11998 <=> CPD-11984 + CPD-12260 + PROTON
576. RXN-11302: 2 CPD-12231 => D-ALANINE + CPD-12261
577. RXN-11322: GLN + CPD-15895 + GAP <=> PYRIDOXAL_PHOSPHATE + PROTON + 3 WATER + Pi + GLT
578. RXN-11339: AMMONIUM + CPD-7695 <=> WATER + CPD-12298
579. RXN-11343: AMMONIUM + CPD-12306 <=> WATER + CPD-12307
580. RXN-11344: CPD-302 + ATP + CPD-12305 => ADP + PROTON + Pi + CPD-12306
581. RXN-11345: CPD-12304 + AMMONIUM <=> WATER + CPD-12305
582. RXN-11346: UDP-N-ACETYL-D-GLUCOSAMINE + CPD-12303 <=> UDP + PROTON + CPD-12304
583. RXN-11347: CPD-12258 + CPD-9646 <=> CPD-12303 + UMP
584. RXN-11348: 2 CPD-12307 <=> CPD-12308 + UNDECAPRENYL-DIPHOSPHATE + PROTON
585. RXN-11349: 3 WATER + 2 CPD-12308 => CPD-12309 + UNDECAPRENYL-DIPHOSPHATE + PROTON + 4 D-ALANINE
586. RXN-11351: 3 WATER + 2 CPD-12310 => UNDECAPRENYL-DIPHOSPHATE + PROTON + 4 D-ALANINE + CPD-12311
587. RXN-11409: GTP + 2 CPD-12377 <=> WATER + CPD-12366
588. RXN-11410: 2 CPD-12377 + DGTP <=> WATER + CPD0-1905
589. RXN-11619: NAD + WATER + 2-TRANS6-TRANS-FARNESAL => NADH + 2 PROTON + CPD-12585
590. RXN-11662: S-3-HYDROXYBUTANOYL-COA + NAD <=> ACETOACETYL-COA + NADH + PROTON
591. RXN-11667: S-3-HYDROXYBUTANOYL-COA <=> WATER + CROTONYL-COA
592. RXN-11715: CPD-12676 + Pi => CPD-12677 + ADENINE
593. RXN-11743: Pi + CPD-5923 => CPD-12706 + ADENINE
594. RXN-11746: NAD + WATER + CPD-12708 => NADH + 2 PROTON + CPD-12709